probable 3-hydroxyacyl-CoA dehydrogenase (PA1628)

Organism: Pseudomonas aeruginosa PAO1
General function: fatty acid metabolic process, oxidation-reduction process
Specific function: 3-hydroxyacyl-CoA dehydrogenase activity, oxidoreductase activity, oxidoreductase activity, acting on the CH-OH group of donors, NAD or NADP as acceptor, coenzyme binding

Gene Ontology
Function: 3-hydroxyacyl-CoA dehydrogenase activity; oxidoreductase activity; oxidoreductase activity, acting on the CH-OH group of donors, NAD or NADP as acceptor; coenzyme binding
Process: fatty acid metabolic process; oxidation-reduction process